Pathway: chorismate biosynthesis
Organism: Azoarcus olearius

Class: Metabolic intermediate biosynthesis

Sub-pathway: chorismate from D-erythrose 4-phosphate and phosphoenolpyruvate
Step 2 of 7: 3-dehydroquinate synthase, gene aroB (azo3644), UniProt A1KBQ4, EC 4.2.3.4
  7-phospho-2-dehydro-3-deoxy-D-arabino-heptonate = 3-dehydroquinate + phosphate [RHEA:21968]
  Cofactors: Co(2+), Zn(2+), NAD(+)
  Location: Cytoplasm
  Evidence for the pathway: by sequence model
Step 4 of 7: Shikimate dehydrogenase (NADP(+)), gene aroE (azo0707), UniProt A1K3B9, EC 1.1.1.25
  shikimate + NADP(+) = 3-dehydroshikimate + NADPH + H(+) [RHEA:17737]
  Evidence for the pathway: by sequence model
Step 7 of 7: Chorismate synthase, gene aroC (azo1036), UniProt A1K498, EC 4.2.3.5
  5-O-(1-carboxyvinyl)-3-phosphoshikimate = chorismate + phosphate [RHEA:21020]
  Cofactors: FMNH2
  Function: Catalyzes the anti-1,4-elimination of the C-3 phosphate and the C-6 proR hydrogen from 5-enolpyruvylshikimate-3-phosphate (EPSP) to yield chorismate, which is the branch point compound that serves as the starting substrate for the three terminal pathways of aromatic amino acid biosynthesis. This reaction introduces a second double bond into the aromatic ring system.
  Evidence for the pathway: by sequence model
